11-deoxyprostaglandin E1
Homo sapiens, Comparative Toxicogenomics Database, MeSH C034008

Interactions in context:
- 11-deoxyprostaglandin E1 promotes the reaction [Lipopolysaccharides results in increased expression of PTGS2 mRNA] (PMID 11095985)
- 11-deoxyprostaglandin E1 inhibits the reaction [Lipopolysaccharides results in increased expression of TNF] (PMID 9298541)

Effects on cell and tissue processes:
- 11-deoxyprostaglandin E1 results in decreased cell chemotaxis, in Neutrophils (PMID 8680723)
- 11-deoxyprostaglandin E1 results in increased histamine secretion mediated by immunoglobulin, in Blood, Mast Cells (PMID 16512814)
